Text mining of the figure suggests these Homo sapiens genes: WDR5, SMAD2, SMAD3
Text mining of the figure suggests these Mus musculus genes: Wdr5, Smad2, Smad3, ac, H3

Caption: Histone modifications regulate gene transcription involving renal fibrosis of diabetic kidney disease. TGF-β signaling pathway, activated by high glucose, will stimulate two types of epigenetic histone mechanisms including histone acetylation and histone methylation. TGF-β1 activates the histone acetyltransferase (HAT) p300/CBP, followed by the enrichment of H3K9/14Ac and HAT p300/CBP at the promoters of renal fibrotic genes, and then increases the transcriptions of fibrotic genes and EMT progress. After induced by TGF-β1, the methyltransferase SET7/9 enriches at fibrotic gene promoters, leading to increases of positive chromatin marks, such as H3K4me1, H3K4me2, and H3K4me3, and reductions of inhibitive marks including H3K9me2 and H3K9me3, at promoters of fibrotic genes. Eventually, the expressions of renal fibrotic genes are upregulated, which will result in the progression of DKD. Another pathway, myocardin-related transcription factor A (MRTF-A), also can be activated by high glucose. MRTF-A can regulate the histone acetylation and histone methylation of renal fibrotic genes by accelerating the recruitment of HAT p300/CBP and HMT WDR5 to fibrotic gene promoters, resulting in transcriptional activation. DKD, diabetic kidney disease; TGF-β, transforming growth factor β; MRTF-A, myocardin-related transcription factor A; HAT, histone acetyltransferase; HDAC, histone deacetylase; HMT, histone methyltransferase; Smad, mothers against decapentaplegic homologue; ECM, excess extracellular matrix; EMT, epithelial-to-mesenchymal transition.
Paper: Role of Epigenetic Histone Modifications in Diabetic Kidney Disease Involving Renal Fibrosis. Jing Sun, et al. J Diabetes Res. 2017;2017:7242384. PMC5485509, F2
Pathway figure: Histone modifications regulate gene transcription involving renal fibrosis of diabetic kidney disease
